Organism: Homo sapiens
Source: CollecTRI2
Regulator class: candidate transcription cofactor
Content: signed links from curated resources and from text mining of abstracts (ExTRI2); counts in brackets are statements of an increase or a decrease

Activated targets (30):
- TSC22D3 (TSC22 domain family member 3): ExTRI2; PMID 22771494
- MMP9 (matrix metallopeptidase 9): ExTRI2 (2 up, 0 down); PMID 25550525, 27321870
- ESR1 (estrogen receptor 1): ExTRI2; PMID 17609434
- IL23A (interleukin 23 subunit alpha): ExTRI2; PMID 31554793
- ROR2 (ROR family WNT receptor 2): ExTRI2; PMID 17986005
- BAX (BCL2 associated X, apoptosis regulator): ExTRI2; PMID 30928428
- ALDH1A2 (aldehyde dehydrogenase 1 family member A2): ExTRI2; PMID 32258025
- STIM1 (stromal interaction molecule 1): ExTRI2; PMID 24523925
- NR3C1 (nuclear receptor subfamily 3 group C member 1): GOA
- SOX10 (SRY-box transcription factor 10): ExTRI2; PMID 32238882
- DDIT3 (DNA damage inducible transcript 3): ExTRI2; PMID 25183803
- MMP1 (matrix metallopeptidase 1): ExTRI2; PMID 35095838
- AR (androgen receptor): ExTRI2 (2 up, 0 down); PMID 22539113, 28129131
- TFF2 (trefoil factor 2): ExTRI2; PMID 22623685
- CCND1 (cyclin D1): ExTRI2 (3 up, 2 down); PMID 21266584, 29805711, 12242656, 19920184, 27321870
- AQP2 (aquaporin 2): ExTRI2 (2 up, 0 down); PMID 25608967
- FOXP3 (forkhead box P3): ExTRI2; PMID 30807094
- AKT1 (AKT serine/threonine kinase 1): ExTRI2 (2 up, 1 down); PMID 20920357, 17603289, 23142783, 10455163
- MAPK8 (mitogen-activated protein kinase 8): ExTRI2; PMID 21147505
- APP (amyloid beta precursor protein): ExTRI2 (4 up, 1 down); PMID 14572648, 16914869, 17456772, 34337898, 30367931
- LEF1 (lymphoid enhancer binding factor 1): ExTRI2; PMID 27793772
- MDK (midkine): ExTRI2; PMID 36052698
- SP7 (Sp7 transcription factor): ExTRI2; PMID 23583239
- STIM2 (stromal interaction molecule 2): ExTRI2; PMID 24523925
- MAPT (microtubule associated protein tau): ExTRI2; PMID 17229088, 34337898
- MTOR (mechanistic target of rapamycin kinase): ExTRI2 (2 up, 0 down); PMID 23142783
- SQSTM1 (sequestosome 1): ExTRI2; PMID 25500539
- PDCD1 (programmed cell death 1): ExTRI2; PMID 29312284
- SELP (selectin P): ExTRI2; PMID 23239877
- IL12B (interleukin 12B): ExTRI2; PMID 31554793

Repressed targets (28):
- SREBF1 (sterol regulatory element binding transcription factor 1): ExTRI2; PMID 24396695
- CCR7 (C-C motif chemokine receptor 7): ExTRI2; PMID 36012557
- IRS1 (insulin receptor substrate 1): ExTRI2; PMID 17908561
- PIAS1 (protein inhibitor of activated STAT 1): ExTRI2; PMID 26255181
- PRKCD (protein kinase C delta): ExTRI2; PMID 16278684
- MYC (MYC proto-oncogene, bHLH transcription factor): ExTRI2 (0 up, 4 down); PMID 26096843, 29805711, 29234272, 22100782
- MCL1 (MCL1 apoptosis regulator, BCL2 family member): ExTRI2 (0 up, 2 down); PMID 23243017, 20920357
- G6PC1 (glucose-6-phosphatase catalytic subunit 1): ExTRI2 (2 up, 1 down); PMID 20878710, 12514263
- JUN (Jun proto-oncogene, AP-1 transcription factor subunit): ExTRI2 (0 up, 2 down); PMID 19858210
- GSK3B (glycogen synthase kinase 3 beta): ExTRI2; PMID 17543867
- CDKN1A (cyclin dependent kinase inhibitor 1A): ExTRI2; PMID 31540917
- MAPK1 (mitogen-activated protein kinase 1): ExTRI2 (1 up, 4 down); PMID 36052698, 17855351, 22904158
- NOTCH1 (notch receptor 1): ExTRI2 (1 up, 2 down); PMID 19214430, 26147011
- SLC6A4 (solute carrier family 6 member 4): ExTRI2; PMID 32797733, 25761794
- EEF2 (eukaryotic translation elongation factor 2): ExTRI2; PMID 20708687
- CASP9 (caspase 9): ExTRI2; PMID 25714023
- CALB1 (calbindin 1): ExTRI2; PMID 24523925
- NPTX1 (neuronal pentraxin 1): ExTRI2 (3 up, 1 down); PMID 21130869
- ABCA1 (ATP binding cassette subfamily A member 1): ExTRI2; PMID 36012557
- CTNNB1 (catenin beta 1): ExTRI2 (2 up, 2 down); PMID 12597911, 17229088, 29234272, 27793772, 29515000, 14635195
- EIF2AK3 (eukaryotic translation initiation factor 2 alpha kinase 3): ExTRI2; PMID 28968593
- ARC (activity regulated cytoskeleton associated protein): ExTRI2 (0 up, 2 down); PMID 28670266
- TNF (tumor necrosis factor): ExTRI2; PMID 37645748
- CXCL8 (C-X-C motif chemokine ligand 8): ExTRI2 (1 up, 1 down); PMID 33986607, 16278684
- IL10 (interleukin 10): ExTRI2 (0 up, 2 down); PMID 25451156
- PTGS2 (prostaglandin-endoperoxide synthase 2): ExTRI2 (1 up, 1 down); PMID 16278684, 25550525
- HNRNPA1 (heterogeneous nuclear ribonucleoprotein A1): ExTRI2; PMID 29805711
- ALB (albumin): ExTRI2; PMID 21316358

Targets with no sign in the literature, given a positive sign by the database's default rules (13):
- BMAL1 (basic helix-loop-helix ARNT like 1): ExTRI2; PMID 25724980
- RGPD2 (RANBP2 like and GRIP domain containing 2): ExTRI2; PMID 10375398
- IGF2R (insulin like growth factor 2 receptor): ExTRI2; PMID 21047779
- IGF2 (insulin like growth factor 2): ExTRI2; PMID 21047779
- HK2 (hexokinase 2): ExTRI2; PMID 22100782
- NCR3LG1 (natural killer cell cytotoxicity receptor 3 ligand 1): ExTRI2; PMID 33918810
- NEFM (neurofilament medium chain): ExTRI2; PMID 7891113
- NCR3 (natural cytotoxicity triggering receptor 3): ExTRI2; PMID 33918810
- DEAF1 (DEAF1 transcription factor): ExTRI2; PMID 20368287
- NUP62 (nucleoporin 62): ExTRI2; PMID 10375398
- EGR1 (early growth response 1): ExTRI2; PMID 16912034
- HES1 (hes family bHLH transcription factor 1): ExTRI2; PMID 19214430
- THRAP3 (thyroid hormone receptor associated protein 3): ExTRI2; PMID 37031867

Regulator: GSK3A (glycogen synthase kinase 3 alpha)
